OptFlux repository model iHZ565: genome-scale metabolic model of Sinorhizobium meliloti 1021

The model has 526 reactions, 550 metabolites and 565 genes. Metabolites by compartment: cytosol 497, extra_organism 25, boundary 23, unstated 4, 4fe-4s 1.

Subsystems (reactions, genes):
- Purine Metabolism: 48, 39
- Pyrimidine Metabolism: 42, 32
- Fatty Acid Biosynthesis: 39, 21
- Fatty Acid Metabolism: 29, 16
- Arginine and Proline Metabolism: 27, 43
- Phenylalanine Tyrosine Tryptophan Biosynthesis: 24, 28
- Glycolysis / Gluconeogenesis: 23, 35
- Glycine, Serine, and Threonine Metabolism: 22, 27
- Porphyrin and Chlorophyll Metabolism: 21, 19
- Transport: 19, 29
- Valine, Leucine and Isoleucine Biosynthesis: 18, 24
- Alanine, Aspartate and Glutamate metabolism: 17, 21
- Cysteine and Methionine Metabolism: 15, 14
- Histidine Metabolism: 14, 21
- Vitamin B6 Metabolism: 13, 10
- Nicotinate and Nicotinamide: 12, 16
- Exchange and demand reactions: 12, 0
- Pantothenate and CoA Biosynthesis: 12, 10
- Lysine Biosynthesis: 11, 16
- Pentose Phosphate Pathway: 11, 14
- Reactions with no subsystem: 11, 0
- Riboflavin Metabolism: 10, 4
- Terpenoid Backbone Biosynthesis: 10, 7
- TCA Cycle: 9, 13
- Nitrogen Metabolism: 8, 30
- Sulfur Metabolism: 8, 14
- Oxidative Phosphorylation: 7, 57
- Inositol Phosphate Metabolism: 7, 7
- Thiamin Metabolism: 7, 7
- One carbon pool by folate: 6, 15
- Folate Biosynthesis: 6, 6
- Glutathione Metabolism: 6, 6
- Unassigned(OF): 2, 0